MNXR144343: succinate dehydrogenase

Reaction: ubiquinone-1 (MNXM113802) + succinate (MNXM25) = ubiquinol-2 (MNXM13204) + fumarate (MNXM737340)
Not balanced or not checked.
Compounds:
- ubiquinone-1 (MNXM113802; chebi:46234), C14H18O4, charge 0, SMILES COC1=C(OC)C(=O)C(CC=C(C)C)=C(C)C1=O
- succinate (MNXM25; chebi:30031), C4H4O4, charge -2, SMILES O=C([O-])CCC(=O)[O-]
- ubiquinol-2 (MNXM13204; chebi:167578), C19H28O4, charge 0, SMILES COC1=C(O)C(C)=C(C/C=C(\C)CCC=C(C)C)C(O)=C1OC
- fumarate (MNXM737340; chebi:29806), C4H2O4, charge -2, SMILES O=C([O-])/C=C/C(=O)[O-]
EC numbers: 1.3.5.1 (succinate dehydrogenase)

The same reaction in each source database:
- SABIO-RK 11396: Succinate + Ubiquinone-1 = Fumarate + Ubiquinol
